Left side:
- isopentadecanoyl-CoA [isopentadecanoyl-CoA(4−)]: CHEBI:70827; formula C36H60N7O17P3S, charge -4; SMILES CC(C)CCCCCCCCCCCC(=O)SCCNC(=O)CCNC(=O)[C@H](O)C(C)(C)COP(=O)([O-])OP(=O)([O-])OC[C@H]1O[C@@H](n2cnc3c(N)ncnc32)[C@H](O)[C@@H]1OP(=O)([O-])[O-]
- L-serine [L-serine zwitterion]: CHEBI:33384; formula C3H7NO3, charge 0; SMILES [NH3+][C@@H](CO)C(=O)[O-]
- H(+) [hydron]: CHEBI:15378; formula H, charge 1; SMILES [H+]
Right side:
- 3-dehydro-15-methylhexadecasphinganine [3-dehydro-15-methylhexadecasphinganine(1+)]: CHEBI:70828; formula C17H36NO2, charge 1; SMILES CC(C)CCCCCCCCCCCC(=O)[C@@H]([NH3+])CO
- CO2 [carbon dioxide]: CHEBI:16526; formula CO2, charge 0; SMILES O=C=O
- CoA [coenzyme A(4−)]: CHEBI:57287; formula C21H32N7O16P3S, charge -4; SMILES CC(C)(COP(=O)([O-])OP(=O)([O-])OC[C@H]1O[C@@H](n2cnc3c(N)ncnc32)[C@H](O)[C@@H]1OP(=O)([O-])[O-])[C@@H](O)C(=O)NCCC(=O)NCCS
Reaction SMILES (left to right): CC(C)CCCCCCCCCCCC(=O)SCCNC(=O)CCNC(=O)[C@H](O)C(C)(C)COP(=O)([O-])OP(=O)([O-])OC[C@H]1O[C@@H](N2C=NC3=C2N=CN=C3N)[C@H](O)[C@@H]1OP(=O)([O-])[O-].[NH3+][C@@H](CO)C(=O)[O-].[H+]>>CC(C)CCCCCCCCCCCC(=O)[C@@H]([NH3+])CO.O=C=O.CC(C)(COP(=O)([O-])OP(=O)([O-])OC[C@H]1O[C@@H](N2C=NC3=C2N=CN=C3N)[C@H](O)[C@@H]1OP(=O)([O-])[O-])[C@@H](O)C(=O)NCCC(=O)NCCS
Status: approved, chemically balanced.

These participants make up RHEA:34595: isopentadecanoyl-CoA + L-serine + H(+) = 3-dehydro-15-methylhexadecasphinganine + CO2 + CoA
